A human disease entry

[Genes]
  (MNLIX1) KRT86 (keratin 86)
  (MNLIX2) KRT81 (keratin 81)
  (MNLIX3) KRT83 (keratin 83)

This disease is Monilethrix.
KEGG disease H00670
Category: Congenital malformation

Monilethrix is a disease of the hair cortex characterized by an unusually deformed hair shaft and alopecia. It has been named for the beaded appearance of affected hairs. Mutations in type II hair follicle-specific keratins lead to monilethrix.

[Classification]
  Human diseases in ICD-11 classification > 14 Diseases of the skin > Genetic and developmental disorders affecting the skin > EC21  Genetic defects of hair or hair growth

[Cross-references]
  ICD-11: EC21.0
  MeSH: D056734
  OMIM: 158000 621169 621170

[References]
  Schweizer J et al. Hair follicle-specific keratins and their diseases. Exp Cell Res 313:2010-20 (2007) doi:10.1016/j.yexcr.2007.02.032
  McLean WH and Moore CB. Keratin disorders: from gene to therapy. Hum Mol Genet 20:R189-97 (2011) doi:10.1093/hmg/ddr379
  Rossi A et al. Monilethrix treated with minoxidil. Int J Immunopathol Pharmacol 24:239-42 (2011) doi:10.1177/039463201102400129
  Winter H et al. Monilethrix: a novel mutation (Glu402Lys) in the helix termination motif and the first causative mutation (Asn114Asp) in the helix initiation motif of the type II  hair keratin hHb6. J Invest Dermatol 113:263-6 (1999) PMID:10469314 [MNLIX1]
  Winter H et al. A new mutation in the type II hair cortex keratin hHb1 involved in the inherited hair disorder monilethrix. Hum Genet 101:165-9 (1997) PMID:9402962 [MNLIX2]
  van Steensel MA et al. A missense mutation in the type II hair keratin hHb3 is associated with monilethrix. J Med Genet 42:e19 (2005) PMID:15744029 [MNLIX3]
